A KEGG reference pathway (all organisms)

## Interactions and regulation
- Key: -> activation, -| inhibition, => induced expression, =| repressed expression, --- binding, -+- dissociation, ..> indirect effect, -/- lost interaction, ... state change.
- EGF -> EGFR; the complex of ERBB2 + EGFR; the complex of EGFR + ERBB3
- the complex of ERBB2 + EGFR -> JAK1/JAK2; SRC; GAB1; PLCG1/PLCG2; SHC1 group (SHC1, SHC2, SHC3, SHC4)
- SRC -> STAT3 (phosphorylation)
- JAK1/JAK2 -> STAT3 (phosphorylation)
- STAT3 --- STAT3
- GAB1 -> PIK3CA_B_D/PIK3R1_2_3
- PIK3CA_B_D/PIK3R1_2_3 -> Phosphatidylinositol-3,4,5-trisphosphate
- Phosphatidylinositol-3,4,5-trisphosphate -> AKT
- AKT -> MTOR (phosphorylation)
- AKT -| BAD; GSK3B; FOXO3 (phosphorylation)
- FOXO3 => BCL2L11
- MTOR -> RPS6KB (phosphorylation)
- MTOR -| EIF4EBP1 (phosphorylation)
- RPS6KB -> RP-S6e
- EIF4EBP1 -| EIF4E
- SHC1 group -> GRB2
- GRB2 -> SOS
- SOS -> HRAS/KRAS/NRAS
- HRAS/KRAS/NRAS -> BRAF/RAF1/ARAF
- BRAF/RAF1/ARAF -> MAP2K1/MAP2K2 (phosphorylation)
- MAP2K1/MAP2K2 -> ERK (phosphorylation)
- ERK -| BCL2L11 (phosphorylation)
- BCL2L11 -> BAX
- BCL2L11 -| BCL2L1; BCL2
- BCL2L1 -| BAX
- BCL2 -| BAX
- PLCG1/PLCG2 -> Diacylglycerol
- Diacylglycerol -> PRKCA/PRKCB/PRKCG
- PRKCA/PRKCB/PRKCG -> BRAF/RAF1/ARAF (indirect effect)
- EGFR -> JAK1/JAK2; SRC; GAB1; PLCG1/PLCG2; SHC1 group
- the complex of EGFR + ERBB3 -> JAK1/JAK2; SRC; GAB1; PLCG1/PLCG2; SHC1 group
- TGFA -> EGFR; the complex of ERBB2 + EGFR; the complex of EGFR + ERBB3
- Gefitinib (JP19/USAN/INN) -| EGFR (missing interaction)
- Erlotinib (INN) -| EGFR (missing interaction)
- NRG1/NRG2 -> the complex of EGFR + ERBB3; the complex of ERBB3 + ERBB2
- the complex of ERBB3 + ERBB2 -> JAK1/JAK2; SRC; GAB1; PLCG1/PLCG2; SHC1 group
- PTEN -| Phosphatidylinositol-3,4,5-trisphosphate (missing interaction)
- HGF -> the complex of MET + ERBB3; MET
- MET -> ERBB3 (phosphorylation)
- MET -> JAK1/JAK2; SRC; GAB1; PLCG1/PLCG2; SHC1 group
- the complex of MET + ERBB3 -> JAK1/JAK2; SRC; GAB1; PLCG1/PLCG2; SHC1 group
- IGF1 -> IGF1R
- IGF1R -> JAK1/JAK2; SRC; GAB1; PLCG1/PLCG2; SHC1 group
- VEGFA -> KDR
- KDR -> JAK1/JAK2; SRC; GAB1; PLCG1/PLCG2; SHC1 group
- PDGFA/PDGFB/PDGFC_D -> PDGFRA/PDGFRB
- PDGFRA/PDGFRB -> JAK1/JAK2; SRC; GAB1; PLCG1/PLCG2; SHC1 group
- NF1 -| HRAS/KRAS/NRAS (missing interaction)
- FGF2 -> FGFR2/FGFR3
- FGFR2/FGFR3 -> JAK1/JAK2; SRC; GAB1; PLCG1/PLCG2; SHC1 group
- GAS6 -> AXL
- AXL -> JAK1/JAK2; SRC; GAB1; PLCG1/PLCG2; SHC1 group
- IL6 -> IL6R
- IL6R -> JAK1/JAK2; SRC; GAB1; PLCG1/PLCG2; SHC1 group

## Orthologs on the map
- phosphatidylinositol-4,5-bisphosphate 3-kinase catalytic subunit alpha/beta/delta (PIK3CA_B_D, K00922) [EC 2.7.1.153]
- phosphatidylinositol-3,4,5-trisphosphate 3-phosphatase and dual-specificity protein phosphatase PTEN (PTEN, K01110) [EC 3.1.3.16, 3.1.3.48, 3.1.3.67]
- phosphatidylinositol phospholipase C, gamma-1 (PLCG1, K01116) [EC 3.1.4.11]
- Bcl-2-antagonist of cell death (BAD, K02158)
- apoptosis regulator BAX (BAX, K02159)
- apoptosis regulator Bcl-2 (BCL2, K02161)
- phosphoinositide-3-kinase regulatory subunit alpha/beta/delta (PIK3R1_2_3, K02649)
- classical protein kinase C alpha type (PRKCA, K02677) [EC 2.7.11.13]
- GTPase HRas (HRAS, K02833)
- small subunit ribosomal protein S6e (RP-S6e, RPS6, K02991)
- glycogen synthase kinase 3 beta (GSK3B, K03083) [EC 2.7.11.26]
- son of sevenless (SOS, K03099)
- translation initiation factor 4E (EIF4E, K03259)
- epidermal growth factor (EGF, K04357)
- platelet-derived growth factor subunit A (PDGFA, K04359)
- epidermal growth factor receptor (EGFR, ERBB1, K04361) [EC 2.7.10.1]
- platelet-derived growth factor receptor alpha (PDGFRA, CD140A, K04363) [EC 2.7.10.1]
- growth factor receptor-bound protein 2 (GRB2, K04364)
- B-Raf proto-oncogene serine/threonine-protein kinase (BRAF, K04365) [EC 2.7.11.1]
- RAF proto-oncogene serine/threonine-protein kinase (RAF1, K04366) [EC 2.7.11.1]
- mitogen-activated protein kinase kinase 1 (MAP2K1, MEK1, K04368) [EC 2.7.12.2]
- mitogen-activated protein kinase kinase 2 (MAP2K2, MEK2, K04369) [EC 2.7.12.2]
- mitogen-activated protein kinase 1/3 (ERK, MAPK1_3, K04371) [EC 2.7.11.24]
- Janus kinase 2 (JAK2, K04447) [EC 2.7.10.2]
- RAC serine/threonine-protein kinase (AKT, K04456) [EC 2.7.11.1]
- Bcl-2-like 1 (apoptosis regulator Bcl-X) (BCL2L1, bcl-xL, K04570)
- ribosomal protein S6 kinase beta (RPS6KB, K04688) [EC 2.7.11.1]
- signal transducer and activator of transcription 3 (STAT3, K04692)
- interleukin 6 receptor (IL6R, CD126, K05055)
- receptor tyrosine-protein kinase erbB-2 (ERBB2, HER2, K05083) [EC 2.7.10.1]
- receptor tyrosine-protein kinase erbB-3 (ERBB3, HER3, K05084) [EC 2.7.10.1]
- insulin-like growth factor 1 receptor (IGF1R, CD221, K05087) [EC 2.7.10.1]
- platelet-derived growth factor receptor beta (PDGFRB, CD140B, K05089) [EC 2.7.10.1]
- fibroblast growth factor receptor 2 (FGFR2, CD332, K05093) [EC 2.7.10.1]
- fibroblast growth factor receptor 3 (FGFR3, CD333, K05094) [EC 2.7.10.1]
- kinase insert domain protein receptor (KDR, VEGFR2, K05098) [EC 2.7.10.1]
- proto-oncogene tyrosine-protein kinase Met (MET, HGFR, K05099) [EC 2.7.10.1]
- AXL receptor tyrosine kinase (AXL, UFO, K05115) [EC 2.7.10.1]
- interleukin 6 (IL6, K05405)
- vascular endothelial growth factor A (VEGFA, K05448)
- platelet derived growth factor C/D (PDGFC_D, K05450)
- neuregulin 1 (NRG1, K05455)
- neuregulin 2 (NRG2, K05456)
- insulin-like growth factor 1 (IGF1, K05459)
- hepatocyte growth factor (HGF, K05460)
- growth arrest-specific 6 (GAS6, K05464)
- tyrosine-protein kinase Src (SRC, K05704) [EC 2.7.10.2]
- phosphatidylinositol phospholipase C, gamma-2 (PLCG2, K05859) [EC 3.1.4.11]
- SHC-transforming protein 1 (SHC1, K06279)
- serine/threonine-protein kinase mTOR (MTOR, FRAP, K07203) [EC 2.7.11.1]
- eukaryotic translation initiation factor 4E binding protein 1 (EIF4EBP1, K07205)
- GTPase KRas (KRAS, KRAS2, K07827)
- GTPase NRas (NRAS, K07828)
- neurofibromin 1 (NF1, K08052)
- transforming growth factor, alpha (TGFA, K08774)
- A-Raf proto-oncogene serine/threonine-protein kinase (ARAF, ARAF1, K08845) [EC 2.7.11.1]
- forkhead box protein O3 (FOXO3, K09408)
- GRB2-associated-binding protein 1 (GAB1, K09593)
- Janus kinase 1 (JAK1, K11217) [EC 2.7.10.2]
- Bcl-2-like protein 11 (BCL2L11, BIM, K16341)
- platelet-derived growth factor subunit B (PDGFB, K17386)
- SHC-transforming protein 2 (SHC2, K17447)
- SHC-transforming protein 3 (SHC3, K17448)
- SHC-transforming protein 4 (SHC4, K17449)
- fibroblast growth factor 2 (FGF2, K18497)
- classical protein kinase C beta type (PRKCB, K19662) [EC 2.7.11.13]
- classical protein kinase C gamma type (PRKCG, K19663) [EC 2.7.11.13]

## Compounds
- Diacylglycerol (C00165)
- Phosphatidylinositol-3,4,5-trisphosphate (C05981)

Name of this pathway: EGFR tyrosine kinase inhibitor resistance
KEGG reference pathway map01521
Class: Human Diseases > Drug resistance: antineoplastic

EGFR is a tyrosine kinase that participates in the regulation of cellular homeostasis. EGFR also serves as a stimulus for cancer growth. EGFR gene mutations and protein overexpression, both of which activate down- stream pathways, are associated with cancers, especially lung cancer. Several tyrosine kinase inhibitor (TKI) therapies against EGFR are currently administered and are initially effective in cancer patients who have EGFR mutations or aberrant activation of EGFR. However, the development of TKI resistance is common and results in the recurrence of tumors. Studies over the last decade have identified mechanisms that drive resistance to EGFR TKI treatment. Most outstanding mechanisms are: the secondary EGFR mutation (T790M), activation of alternative pathways (c-Met, HGF, AXL), aberrance of the downstream pathways (K-RAS mutations, loss of PTEN), impairment of the EGFR-TKIs-mediated apoptosis pathway (BCL2-like 11/BIM deletion polymorphism), histologic transformation, etc.

## Related pathways
- MAPK signaling pathway (map04010)
- ErbB signaling pathway (map04012)
- mTOR signaling pathway (map04150)
- PI3K-Akt signaling pathway (map04151)
- Apoptosis (map04210)
- JAK-STAT signaling pathway (map04630)
- Pancreatic cancer (map05212)
- Glioma (map05214)
- Non-small cell lung cancer (map05223)

## References
- Huang L and Fu L. Mechanisms of resistance to EGFR tyrosine kinase inhibitors. Acta Pharm Sin B 5:390-401 (2015) doi:10.1016/j.apsb.2015.07.001
- Hrustanovic G et al. Mechanisms of resistance to EGFR targeted therapies. Cancer Biol Ther 14:304-14 (2013) doi:10.4161/cbt.23627
- Lin Y et al. EGFR-TKI resistance in NSCLC patients: mechanisms and strategies. Am J Cancer Res 4:411-35 (2014)
- Nguyen KS et al. Acquired resistance to epidermal growth factor receptor tyrosine kinase inhibitors in non-small-cell lung cancers dependent on the epidermal growth factor receptor pathway. Clin Lung Cancer 10:281-9 (2009) doi:10.3816/CLC.2009.n.039
- Engelman JA and Janne PA. Mechanisms of acquired resistance to epidermal growth factor receptor tyrosine kinase inhibitors in non-small cell lung cancer. Clin Cancer Res 14:2895-9 (2008) doi:10.1158/1078-0432.CCR-07-2248
- Ohashi K et al. Epidermal growth factor receptor tyrosine kinase inhibitor-resistant disease. J Clin Oncol 31:1070-80 (2013) doi:10.1200/JCO.2012.43.3912
- Carrera S et al. Epidermal growth factor receptor tyrosine-kinase inhibitor treatment resistance in non-small cell lung cancer: biological basis and therapeutic strategies. Clin Transl Oncol 16:339-50 (2014) doi:10.1007/s12094-013-1143-9
- Lin L and Bivona TG. Mechanisms of Resistance to Epidermal Growth Factor Receptor Inhibitors and Novel Therapeutic Strategies to Overcome Resistance in NSCLC Patients. Chemother Res Pract 2012:817297 (2012) doi:10.1155/2012/817297
- Song X. Targeting PI3K/AKT/mTOR pathway and mutant EGFR to overcome resistance to tyrosine kinase inhibitors in mutant EGFR-mediated lung cancer Onco Reviews 1:13-19 (2013) doi:10.14259/or.v1i1.81
- Chong CR and Janne PA. The quest to overcome resistance to EGFR-targeted therapies in cancer. Nat Med 19:1389-400 (2013) doi:10.1038/nm.3388
- Wheeler DL et al. Understanding resistance to EGFR inhibitors-impact on future treatment strategies. Nat Rev Clin Oncol 7:493-507 (2010) doi:10.1038/nrclinonc.2010.97
- Gonzalez de Castro D et al. Personalized cancer medicine: molecular diagnostics, predictive biomarkers, and drug resistance. Clin Pharmacol Ther 93:252-9 (2013) doi:10.1038/clpt.2012.237
- Pao W and Chmielecki J. Rational, biologically based treatment of EGFR-mutant non-small-cell lung cancer. Nat Rev Cancer 10:760-74 (2010) doi:10.1038/nrc2947
- Takezawa K et al. HER2 amplification: a potential mechanism of acquired resistance to EGFR inhibition in EGFR-mutant lung cancers that lack the second-site EGFRT790M mutation. Cancer Discov 2:922-33 (2012) doi:10.1158/2159-8290.CD-12-0108
- Zhou BB et al. Targeting ADAM-mediated ligand cleavage to inhibit HER3 and EGFR pathways in non-small cell lung cancer. Cancer Cell 10:39-50 (2006) doi:10.1016/j.ccr.2006.05.024
- Logue JS and Morrison DK. Complexity in the signaling network: insights from the use of targeted inhibitors in cancer therapy. Genes Dev 26:641-50 (2012) doi:10.1101/gad.186965.112
- Costa C et al. The impact of EGFR T790M mutations and BIM mRNA expression on outcome in patients with EGFR-mutant NSCLC treated with erlotinib or chemotherapy in the randomized phase III EURTAC trial. Clin Cancer Res 20:2001-10 (2014) doi:10.1158/1078-0432.CCR-13-2233
- Blakely CM and Bivona TG. Resiliency of lung cancers to EGFR inhibitor treatment unveiled, offering opportunities to divide and conquer EGFR inhibitor resistance. Cancer Discov 2:872-5 (2012) doi:10.1158/2159-8290.CD-12-0387
- Wu X et al. AXL kinase as a novel target for cancer therapy. Oncotarget 5:9546-63 (2014) doi:10.18632/oncotarget.2542
- Arteaga CL. HER3 and mutant EGFR meet MET. Nat Med 13:675-7 (2007) doi:10.1038/nm0607-675
- PubMed ids linked to this entry: 16843264, 17554333, 18483355, 19632948, 20551942, 20966921, 22474259, 22956644, 22970367, 23071030, 23358468, 23361103, 23401451, 24202392, 24307395, 24493829, 25232485, 25337673, 26579470
